Automatic matches of the figure's words to Homo sapiens gene names (unchecked): PRKAR1A, PRKAR1B, PRKAR2A, PRKAR2B, PRKACA, PRKACB, PRKACG, CRAT, SLC7A1, TRPV6, CHEK1, HIRA, UBQLN3

Caption: (A) Proposed model for the mechanism of farnesol protection against OX stress. (B) Interaction between farnesol-associated signaling pathways (, , , , ).
Paper: Farnesol Induces Hydrogen Peroxide Resistance in Candida albicans Yeast by Inhibiting the Ras-Cyclic AMP Signaling Pathway . Aurélie Deveau, et al. Eukaryot Cell. 2010 Apr;9(4):569-577. PMC2863405, F7
Pathway figure: Proposed model for the mechanism of farnesol protection against OX stress
